ZDB-PUB-170518-9
Organism: Danio rerio
Type: Gene Ontology causal activity model
Gene products: tnfa, tnfrsf1b

Activities:
1. activity of tnfa [mutant phenotype: PMID 28379965]
   is causally upstream of or within peripheral nervous system axon ensheathment [mutant phenotype: PMID 28379965]

2. activity of tnfrsf1b [mutant phenotype: PMID 28379965]
   is causally upstream of or within peripheral nervous system axon ensheathment [mutant phenotype: PMID 28379965]